ZNF148 (zinc finger protein 148)
Homo sapiens, CollecTRI2

Regulator class: DNA-binding transcription factor
Content: signed links from curated resources and from text mining of abstracts (ExTRI2); counts in brackets are statements of an increase or a decrease

Activated targets (23):
- SOD2 (superoxide dismutase 2): ExTRI2; PMID 37909239
- CASP6 (caspase 6): ExTRI2; PMID 19362768
- TERT (telomerase reverse transcriptase): ExTRI2 (2 up, 0 down); PMID 28447668, 29596408, 37918959
- MYF6 (myogenic factor 6): ExTRI2; PMID 19232372
- NR4A1 (nuclear receptor subfamily 4 group A member 1): ExTRI2 (2 up, 0 down); PMID 24512852, 24396871
- PDCD4 (programmed cell death 4): ExTRI2 (2 up, 0 down); PMID 22111549
- MMP3 (matrix metallopeptidase 3): ExTRI2, HTRI, TRRUST, DoRothEA_A (4 up, 1 down); PMID 19275880, 15003528, 20686646, 26891870, 33864383
- E4F1 (E4F transcription factor 1): ExTRI2; PMID 37918959
- IAPP (islet amyloid polypeptide): NTNU Curated; PMID 16384873
- BAK1 (BCL2 antagonist/killer 1): ExTRI2, NTNU Curated (11 up, 0 down); PMID 20850481, 29653560, 25623232, 23954442
- MYOD1 (myogenic differentiation 1): ExTRI2; PMID 19232372
- PTX3 (pentraxin 3): ExTRI2 (3 up, 0 down); PMID 37063077
- CDKN1A (cyclin dependent kinase inhibitor 1A): ExTRI2, NTNU Curated (20 up, 0 down); PMID 10899165, 12840224, 16952553, 22214764, 10066455, 19232372, 20230874, 17663720 and 3 more
- MAPK8 (mitogen-activated protein kinase 8): ExTRI2; PMID 14963412
- RB1 (RB transcriptional corepressor 1): ExTRI2; PMID 19232372
- TPH1 (tryptophan hydroxylase 1): ExTRI2 (4 up, 0 down); PMID 23395646, 36172162
- CTNNB1 (catenin beta 1): ExTRI2 (4 up, 0 down); PMID 29212231, 27758879
- ALPI (alkaline phosphatase, intestinal): ExTRI2 (4 up, 0 down); PMID 16384873
- TAL1 (TAL bHLH transcription factor 1, erythroid differentiation factor): ExTRI2; PMID 24549639
- RNLS (renalase, FAD dependent amine oxidase): ExTRI2, DoRothEA_A (3 up, 0 down); PMID 25295465, 35941358
- SNAI1 (snail family transcriptional repressor 1): ExTRI2; PMID 32060966
- STAT1 (signal transducer and activator of transcription 1): ExTRI2, GEREDB, NTNU Curated (5 up, 0 down); PMID 14654702, 36300763
- MALAT1 (metastasis associated lung adenocarcinoma transcript 1): ExTRI2; PMID 36710662

Repressed targets (36):
- BCL2 (BCL2 apoptosis regulator): ExTRI2; PMID 22842794, 14963412
- BCL2L1 (BCL2 like 1): ExTRI2 (0 up, 2 down); PMID 14963412
- CCNA2 (cyclin A2): ExTRI2; PMID 19232372
- CCND1 (cyclin D1): ExTRI2; PMID 19232372
- CDKN2A (cyclin dependent kinase inhibitor 2A): ExTRI2, TRRUST, NTNU Curated (0 up, 3 down); PMID 20230874, 19583777, 37969391, 29212231
- CXCL5 (C-X-C motif chemokine ligand 5): ExTRI2, HTRI, TRRUST, CytReg, DoRothEA_A (2 up, 1 down); PMID 11559712
- DUSP14 (dual specificity phosphatase 14): ExTRI2; PMID 14963412
- EGF (epidermal growth factor): ExTRI2; PMID 8943318
- ELN (elastin): ExTRI2; PMID 30580567
- ENO3 (enolase 3): ExTRI2, GEREDB (0 up, 2 down); PMID 9925940
- FN1 (fibronectin 1): ExTRI2; PMID 21606196
- GAST (gastrin): ExTRI2, TRRUST, NTNU Curated (2 up, 8 down); PMID 15613302, 8943318, 9457682, 10448078, 9144414, 9268691
- GATA1 (GATA binding protein 1): ExTRI2, NTNU Curated (4 up, 2 down); PMID 18250154, 19723625, 24549639, 27693117
- GHR (growth hormone receptor): ExTRI2; PMID 16825291
- HDAC3 (histone deacetylase 3): ExTRI2 (0 up, 9 down); PMID 25623232
- ID1 (inhibitor of DNA binding 1): ExTRI2; PMID 36207293
- ID3 (inhibitor of DNA binding 3): ExTRI2; PMID 36207293
- IL6 (interleukin 6): ExTRI2; PMID 33864383
- INS (insulin): ExTRI2 (0 up, 2 down); PMID 37288664
- IRS2 (insulin receptor substrate 2): ExTRI2, HTRI, TRRUST, NTNU Curated, DoRothEA_A (0 up, 2 down); PMID 19875459
- ITGAM (integrin subunit alpha M): ExTRI2, TFactS, GEREDB (0 up, 4 down); PMID 20100814, 12393719
- MCL1 (MCL1 apoptosis regulator, BCL2 family member): ExTRI2 (0 up, 2 down); PMID 14963412
- MIR144 (microRNA 144): ExTRI2; PMID 28072746
- MIR335 (microRNA 335): ExTRI2 (0 up, 2 down); PMID 28072746, 37909239
- MMP13 (matrix metallopeptidase 13): ExTRI2; PMID 33864383
- ODC1 (ornithine decarboxylase 1): ExTRI2, TRRUST, NTNU Curated (0 up, 3 down); PMID 10448078, 11149424
- PAX7 (paired box 7): ExTRI2; PMID 19232372
- PIN1 (peptidylprolyl cis/trans isomerase, NIMA-interacting 1): ExTRI2; PMID 25623232
- S100A1 (S100 calcium binding protein A1): ExTRI2; PMID 37288664
- S100A16 (S100 calcium binding protein A16): ExTRI2; PMID 37288664
- SOX18 (SRY-box transcription factor 18): ExTRI2, TRRUST, SIGNOR, NTNU Curated (0 up, 8 down); PMID 18496767
- SP3 (Sp3 transcription factor): ExTRI2; PMID 19505630
- SPI1 (Spi-1 proto-oncogene): ExTRI2, NTNU Curated (0 up, 4 down); PMID 24549639, 27693117
- TNF (tumor necrosis factor): ExTRI2; PMID 33864383
- TP53 (tumor protein p53): ExTRI2 (6 up, 11 down); PMID 12759240, 12524542, 32843651, 23405202, 25212213, 27487143, 16827139, 11416144
- VIM (vimentin): ExTRI2, TRRUST, TFactS (0 up, 14 down); PMID 12771217, 17663720, 20230874, 19505630, 10777586, 14712222, 21606196

Targets with no sign in the literature, given a positive sign by the database's default rules (13):
- ADORA2A (adenosine A2a receptor): ExTRI2, TRRUST, NTNU Curated; PMID 20666933
- CCL3 (C-C motif chemokine ligand 3): ExTRI2; PMID 33864383
- DAGLA (diacylglycerol lipase alpha): ExTRI2; PMID 19798744
- DEPTOR (DEP domain containing MTOR interacting protein): ExTRI2; PMID 33864383
- LCK (LCK proto-oncogene, Src family tyrosine kinase): ExTRI2; PMID 11278409
- MMP1 (matrix metallopeptidase 1): ExTRI2; PMID 26891870
- NKX2-1 (NK2 homeobox 1): ExTRI2; PMID 21784970
- PDGFRA (platelet derived growth factor receptor alpha): ExTRI2; PMID 15635072
- PKD1 (polycystin 1, transient receptor potential channel interacting): ExTRI2; PMID 15770226
- PKD2 (polycystin 2, transient receptor potential cation channel): ExTRI2; PMID 15770226
- TOP2A (DNA topoisomerase II alpha): ExTRI2; PMID 28072746
- TTF1 (transcription termination factor 1): ExTRI2; PMID 21784970
- ZFP30 (ZFP30 zinc finger protein): ExTRI2; PMID 29242385
